Compound: 4'-O-Demethylrebeccamycin
KEGG compound C19700

Properties:
* Formula: C26H19Cl2N3O7
* Exact mass: 555.0600
* Mol weight: 556.35

Reactions:
* 4'-O-Demethylrebeccamycin + H2O <=> Dichloroarcyriaflavin A + beta-D-Glucose (R09568, EC 4.3.3.5)
* 4'-O-Demethylrebeccamycin + S-Adenosyl-L-methionine <=> Rebeccamycin + S-Adenosyl-L-homocysteine (R09569, EC 2.1.1.164)

Pathways:
* Staurosporine biosynthesis (map00404)
* Metabolic pathways (map01100)
* Biosynthesis of secondary metabolites (map01110)

Modules:
* Rebeccamycin biosynthesis, tryptophan => rebeccamycin (M00789)

Classification:
* Glycosides > N-glycosides

Cross-references:
* PubChem: 135626168
